Curated chemical-gene interactions, Comparative Toxicogenomics Database
Organism: organism not stated

The compound results in decreased activity of protein:
- CYP2D6 (PMID 10954064)

The compound binds to protein:
- DRD2 (PMID 8101879)

Compound: Methotrimeprazine (MeSH D008728)
